Organism: Mycobacterium ulcerans (strain Agy99)

Sub-pathway: phenylpyruvate from prephenate
Step 1 of 1: Prephenate dehydratase, gene pheA (MUL_5011), UniProt A0PX17, EC 4.2.1.51
  prephenate + H(+) = 3-phenylpyruvate + CO2 + H2O [RHEA:21648]

Pathway: L-phenylalanine biosynthesis (amino-acid biosynthesis) in Mycobacterium ulcerans (strain Agy99).
